SRPX2 (Homo sapiens): relations recorded in Comparative Toxicogenomics Database
Pathway Commons computed the links between genes from records about chemicals. Many just mean that two genes share a chemical or a treatment in the cited papers.

SRPX2 has its expression controlled by INS [PMID 28628672]; NOG [PMID 27188386].
SRPX2 is affected by 3-isobutyl-1-methyl-7H-xanthine [PMID 28628672]; N(alpha)-methyl-L-tryptophan [PMID 31054353]; N-Nitrosopyrrolidine [PMID 32234424]; N-nitrosodiethylamine [PMID 21527772]; Nicotine [PMID 23825647]; O-methyleugenol [PMID 32234424]; Resveratrol [PMID 23557933]; aflatoxin B1 [PMID 20106945, 27153756]; all-trans-retinoic acid [PMID 21934132, 23830798]; benzo[a]pyrene [PMID 20106945, 21632981, 22316170, 27901495, 32234424]; bis(2-chloroethyl) sulfide [PMID 25102026]; bisphenol A [PMID 28628672]; cisplatin [PMID 27392435]; copper(II) sulfate [PMID 19549813]; cyclosporin A [PMID 20106945, 27989131]; dexamethasone [PMID 25047013, 28628672]; dorsomorphin [PMID 27188386]; doxorubicin [PMID 29803840]; entinostat [PMID 27188386]; ethylparaben [PMID 37690743]; indometacin [PMID 28628672]; isotretinoin [PMID 20436886]; lead(0) [PMID 28903495]; leflunomide [PMID 28988120]; mifepristone [PMID 17584828].
SRPX2 is affected by paracetamol [PMID 22230336, 29067470]; phenobarbital [PMID 19159669]; phenylmercury acetate [PMID 26272509, 27188386]; quercetin [PMID 21632981]; silicon dioxide [PMID 25895662]; sodium arsenite [PMID 29301061]; troglitazone [PMID 25572481]; urethane [PMID 28818685]; valproic acid [PMID 23179753, 28001369].